PT-100 dipeptide
organism not stated, Comparative Toxicogenomics Database, MeSH C477478

PT-100 dipeptide results in decreased activity of protein:
- DPP4 (PMID 21388136)
